MNXR123828: RXNQT-4317.c

Reaction: (Z)-1-(L-cystein-S-yl)-N-hydroxy-omega-(methylsulfanyl)octan-1-imine + NADP(+) + 2 H2O = H(+) + (E)-8-(methylsulfanyl)octanal oxime + O2 + L-cysteine + NADPH
Mass and charge balanced.

The same reaction in each source database:
- MetaCyc RXNQT-4317: H+ + (E)-8-(methylsulfanyl)octanal oxime + NADPH + dioxygen + L-cysteine => (Z)-1-(L-cystein-S-yl)-N-hydroxy-omega-(methylsulfanyl)octan-1-imine + NADP+ + 2 H2O
- ModelSEED rxn27039 (RXNQT-4317.c): NADPH + O2 + H+ + L-Cysteine + 8-Methylthiooctanaldoxime = 2 H2O + NADP + S-8-methylthiooctylhydroximoyl-L-cysteine
